# ATP (part 1 of 3)
KEGG compound C00002
Also called: Adenosine 5'-triphosphate

Properties
  Formula: C10H16N5O13P3
  Exact mass: 506.9957
  Mol weight: 507.18

Reactions
  16 ATP + 16 H2O + 8 Reduced ferredoxin <=> 8 e- + 16 Orthophosphate + 16 ADP + 8 Oxidized ferredoxin (R00002, EC 1.18.6.1)
  4 ATP + 2 Phosphorylase b <=> 4 ADP + Phosphorylase a (R00076, EC 2.7.11.19)
  ATP + 2 H2O <=> AMP + 2 Orthophosphate (R00085, EC 3.6.1.5)
  ATP + H2O <=> ADP + Orthophosphate (R00086, EC 3.6.1.15, 3.6.1.5)
  ATP + H2O <=> AMP + Diphosphate (R00087, EC 3.6.1.8, 3.6.1.9)
  ATP + H2O <=> ITP + Ammonia (R00088, EC 3.5.4.17, 3.5.4.18)
  ATP <=> 3',5'-Cyclic AMP + Diphosphate (R00089, EC 4.6.1.1)
  ATP + NAD+ <=> ADP + NADP+ (R00104, EC 2.7.1.23)
  ATP + NADH <=> ADP + NADPH (R00105, EC 2.7.1.86)
  ATP + ADP <=> ADP + ATP (R00124, EC 2.7.4.6)
  ADP + ATP <=> Orthophosphate + P1,P4-Bis(5'-adenosyl)tetraphosphate (R00126, EC 2.7.7.53)
  ATP + AMP <=> 2 ADP (R00127, EC 2.7.4.3)
  Adenosine tetraphosphate + H2O <=> ATP + Orthophosphate (R00128, EC 3.6.1.14)
  ATP + (6S)-6beta-Hydroxy-1,4,5,6-tetrahydronicotinamide-adenine dinucleotide <=> ADP + Orthophosphate + NADH (R00129, EC 4.2.1.93)
  ATP + Dephospho-CoA <=> ADP + CoA (R00130, EC 2.7.1.24)
  ATP + Nicotinamide D-ribonucleotide <=> Diphosphate + NAD+ (R00137, EC 2.7.7.1, 2.7.7.18)
  2'-Deoxy-5-hydroxymethylcytidine-5'-diphosphate + ATP <=> 2'-Deoxy-5-hydroxymethylcytidine-5'-triphosphate + ADP (R00139, EC 2.7.4.6)
  2'-Deoxy-5-hydroxymethylcytidine-5'-diphosphate + ADP <=> 5-Hydroxymethyldeoxycytidylate + ATP (R00140, EC 2.7.4.12)
  ATP + Ammonia <=> ADP + Phosphoramidate (R00141, EC 2.7.3.8)
  2 ATP + Ammonia + CO2 + H2O <=> 2 ADP + Orthophosphate + Carbamoyl phosphate (R00149, EC 6.3.4.16)
  ATP + Ammonia + HCO3- <=> ADP + Carbamoyl phosphate + H2O (R00150, EC 2.7.2.2)
  ATP + UDP <=> ADP + UTP (R00156, EC 2.7.4.6)
  ATP + UMP <=> ADP + UDP (R00158, EC 2.7.4.14, 2.7.4.22)
  ATP + FMN <=> Diphosphate + FAD (R00161, EC 2.7.7.2)
  ATP + Protein <=> ADP + Phosphoprotein (R00162, EC 2.7.11.1, 2.7.11.10)
  ATP + Pyridoxal <=> ADP + Pyridoxal phosphate (R00174, EC 2.7.1.35)
  Orthophosphate + Diphosphate + S-Adenosyl-L-methionine <=> ATP + L-Methionine + H2O (R00177, EC 2.5.1.6)
  P1,P4-Bis(5'-adenosyl)tetraphosphate + H2O <=> ATP + AMP (R00184, EC 3.6.1.17, 3.6.1.61)
  ATP + Adenosine <=> ADP + AMP (R00185, EC 2.7.1.20, 2.7.1.74)
  ATP + Deamino-NAD+ + Ammonia <=> AMP + Diphosphate + NAD+ (R00189, EC 6.3.1.5, 6.3.5.1)
  ATP + Pyruvate + H2O <=> AMP + Phosphoenolpyruvate + Orthophosphate (R00199, EC 2.7.9.2)
  ATP + Pyruvate <=> ADP + Phosphoenolpyruvate (R00200, EC 2.7.1.40)
  ATP + Pyruvate + Orthophosphate <=> AMP + Phosphoenolpyruvate + Diphosphate (R00206, EC 2.7.9.1)
  ATP + Acetate + CoA <=> ADP + Acetyl-CoA + Orthophosphate (R00229, EC 6.2.1.13)
  ATP + Acetate + CoA <=> AMP + Diphosphate + Acetyl-CoA (R00235, EC 6.2.1.1)
  ATP + L-Glutamate <=> ADP + L-Glutamyl 5-phosphate (R00239, EC 2.7.2.11)
  ATP + 5-Oxoproline + 2 H2O <=> ADP + Orthophosphate + L-Glutamate (R00251, EC 3.5.2.9)
  ATP + L-Glutamate + Ammonia <=> ADP + Orthophosphate + L-Glutamine (R00253, EC 6.3.1.2)
  ATP + Deamino-NAD+ + L-Glutamine + H2O <=> AMP + Diphosphate + NAD+ + L-Glutamate (R00257, EC 6.3.5.1)
  Acceptor + Ammonia + H2O + 2 Orthophosphate + 2 ADP <=> Hydroxylamine + Reduced acceptor + 2 ATP + 2 H2O (R00283, EC 1.3.7.8, 1.3.99.15)
  ATP + D-Glucose <=> ADP + D-Glucose 6-phosphate (R00299, EC 2.7.1.1, 2.7.1.2)
  ATP + Acetate <=> ADP + Acetyl phosphate (R00315, EC 2.7.2.1, 2.7.2.15)
  ATP + Acetate <=> Diphosphate + Acetyl adenylate (R00316, EC 6.2.1.1)
  ATP + GDP <=> ADP + GTP (R00330, EC 2.7.4.6)
  ATP + NDP <=> ADP + Nucleoside triphosphate (R00331, EC 2.7.4.6)
  ATP + GMP <=> ADP + GDP (R00332, EC 2.7.4.8)
  ATP + Nucleoside phosphate <=> ADP + NDP (R00334, EC 2.7.4.4)
  ATP + Oxaloacetate <=> ADP + Phosphoenolpyruvate + CO2 (R00341, EC 4.1.1.49)
  ATP + Pyruvate + HCO3- <=> ADP + Orthophosphate + Oxaloacetate (R00344, EC 6.4.1.1)
  ATP + Citrate + CoA <=> ADP + Orthophosphate + Acetyl-CoA + Oxaloacetate (R00352, EC 2.3.3.8)
  ATP + DNA(n) + 5'-Phospho-DNA(m) <=> AMP + Diphosphate + DNA(n+m) (R00381, EC 6.5.1.1, 6.5.1.6)
  ATP + Medium-chain fatty acid + CoA <=> AMP + Diphosphate + Medium-chain acyl-CoA (R00389, EC 6.2.1.2)
  ATP + Long-chain fatty acid + CoA <=> AMP + Diphosphate + Long-chain acyl-CoA (R00390, EC 6.2.1.3)
  ATP + Succinate + CoA <=> ADP + Orthophosphate + Succinyl-CoA (R00405, EC 6.2.1.5)
  ATP + GTP <=> AMP + Guanosine 3'-diphosphate 5'-triphosphate (R00429, EC 2.7.6.5)
  ATP + RNA <=> Diphosphate + RNA (R00435, EC 2.7.7.19, 2.7.7.48)
  ATP + RNA <=> AMP + Diphosphate + RNA(circular) (R00436, EC 6.5.1.3)
  ATP + L-Aspartate <=> ADP + 4-Phospho-L-aspartate (R00480, EC 2.7.2.4)
  ATP + L-Aspartate + Ammonia <=> ADP + Orthophosphate + L-Asparagine (R00482, EC 6.3.1.4)
  ATP + L-Aspartate + Ammonia <=> AMP + Diphosphate + L-Asparagine (R00483, EC 6.3.1.1, 6.3.5.4)
  ATP + gamma-L-Glutamyl-L-cysteine + Glycine <=> ADP + Orthophosphate + Glutathione (R00497, EC 6.3.2.3)
  ATP + Adenylyl sulfate <=> ADP + 3'-Phosphoadenylyl sulfate (R00509, EC 2.7.1.25)
  ATP + CMP <=> ADP + CDP (R00512, EC 2.7.4.14, 2.7.4.25)
  ATP + Cytidine <=> ADP + CMP (R00513, EC 2.7.1.213, 2.7.1.48)
  ATP + Formate <=> ADP + Formyl phosphate (R00518, EC 2.7.2.6)
  ATP + Sulfate <=> Diphosphate + Adenylyl sulfate (R00529, EC 2.7.7.4)
  ATP + Riboflavin <=> ADP + FMN (R00549, EC 2.7.1.26)
  ATP + L-Arginine <=> ADP + L-Arginine phosphate (R00554, EC 2.7.3.3)
  ATP + CDP <=> ADP + CTP (R00570, EC 2.7.4.6)
  ATP + UTP + Ammonia <=> ADP + Orthophosphate + CTP (R00571, EC 6.3.4.2)
  ATP + UTP + L-Glutamine + H2O <=> ADP + Orthophosphate + CTP + L-Glutamate (R00573, EC 6.3.4.2)
  2 ATP + L-Glutamine + HCO3- + H2O <=> 2 ADP + Orthophosphate + L-Glutamate + Carbamoyl phosphate (R00575, EC 6.3.5.5)
  ATP + L-Aspartate + L-Glutamine + H2O <=> AMP + Diphosphate + L-Asparagine + L-Glutamate (R00578, EC 6.3.5.4)
  ATP + Thiamin diphosphate <=> ADP + Thiamin triphosphate (R00616, EC 2.7.4.15)
  ATP + Thiamin monophosphate <=> ADP + Thiamin diphosphate (R00617, EC 2.7.4.16)
  ATP + Thiamine <=> AMP + Thiamin diphosphate (R00619, EC 2.7.6.2)
  ATP + L-Phenylalanine + H2O <=> AMP + Diphosphate + D-Phenylalanine (R00686, EC 5.1.1.11)
  ATP + IDP <=> ADP + ITP (R00722, EC 2.7.4.6)
  ATP + L-Tyrosine + L-Arginine <=> AMP + Diphosphate + Kyotorphin (R00735, EC 6.3.2.24)
  ATP + Acetyl-CoA + HCO3- <=> ADP + Orthophosphate + Malonyl-CoA (R00742, EC 6.4.1.2)
  ATP + D-Fructose 6-phosphate <=> ADP + D-Fructose 1,6-bisphosphate (R00756, EC 2.7.1.11)
  ATP + D-Fructose <=> ADP + D-Fructose 6-phosphate (R00760, EC 2.7.1.1, 2.7.1.4)
  ATP + Urea + HCO3- <=> ADP + Orthophosphate + Urea-1-carboxylate (R00774, EC 6.3.4.6)
  ATP + Glycerol <=> ADP + sn-Glycerol 3-phosphate (R00847, EC 2.7.1.30)
  ATP + D-Fructose <=> ADP + D-Fructose 1-phosphate (R00866, EC 2.7.1.3)
  ATP + D-Fructose <=> ADP + beta-D-Fructose 6-phosphate (R00867, EC 2.7.1.1, 2.7.1.4)
  ATP + L-Glutamate + L-Cysteine <=> ADP + Orthophosphate + gamma-L-Glutamyl-L-cysteine (R00894, EC 6.3.2.2)
  ATP + L-Lysine + beta-Alanine <=> ADP + Orthophosphate + beta-Alanyl-L-lysine (R00910, EC 6.3.2.11)
  ATP + L-Arginine + beta-Alanine <=> ADP + Orthophosphate + beta-Alanyl-L-arginine (R00912, EC 6.3.2.11)
  ATP + Propanoate + CoA <=> ADP + Orthophosphate + Propanoyl-CoA (R00920, EC 6.2.1.13)
  ATP + Propanoate + CoA <=> AMP + Diphosphate + Propanoyl-CoA (R00925, EC 6.2.1.1, 6.2.1.17)
  ATP + Tetrahydrofolate + L-Glutamate <=> ADP + Orthophosphate + THF-L-glutamate (R00942, EC 6.3.2.17)
  Tetrahydrofolate + Formate + ATP <=> ADP + Orthophosphate + 10-Formyltetrahydrofolate (R00943, EC 6.3.4.3)
  ATP + D-Glucose 1-phosphate <=> Diphosphate + ADP-glucose (R00948, EC 2.7.7.27)
  ATP + D-Glucose 1-phosphate <=> ADP + alpha-D-Glucose 1,6-bisphosphate (R00949, EC 2.7.1.10)
  ATP + Uridine <=> ADP + UMP (R00964, EC 2.7.1.213, 2.7.1.48)
  ATP + Anthranilate + CoA <=> AMP + Diphosphate + Anthraniloyl-CoA (R00982, EC 6.2.1.32)
  ATP + Glycerone <=> ADP + Glycerone phosphate (R01011, EC 2.7.1.29)
  ATP + Choline <=> ADP + Choline phosphate (R01021, EC 2.7.1.32)
  ATP + D-Ribose 5-phosphate <=> AMP + 5-Phospho-alpha-D-ribose 1-diphosphate (R01049, EC 2.7.6.1)
  ATP + D-Ribose 5-phosphate <=> ADP + D-Ribose 1,5-bisphosphate (R01050, EC 2.7.1.18)
  ATP + D-Ribose <=> ADP + D-Ribose 5-phosphate (R01051, EC 2.7.1.15)
  ATP + D-Ribose 5-phosphate + Ammonia <=> ADP + Orthophosphate + 5-Phosphoribosylamine (R01053, EC 6.3.4.7)
  ATP + D-Glyceraldehyde <=> ADP + D-Glyceraldehyde 3-phosphate (R01059, EC 2.7.1.28)
  1-(5-Phospho-D-ribosyl)-ATP + Diphosphate <=> ATP + 5-Phospho-alpha-D-ribose 1-diphosphate (R01071, EC 2.4.2.17)
  ATP + Biotin <=> Diphosphate + Biotinyl-5'-AMP (R01074, EC 6.2.1.11, 6.3.4.10)
  ATP + Biotin + CoA <=> AMP + Diphosphate + Biotinyl-CoA (R01075, EC 6.2.1.11)
  ATP + alpha-D-Galactose <=> ADP + alpha-D-Galactose 1-phosphate (R01092, EC 2.7.1.6)
  ATP + (R)-5-Diphosphomevalonate <=> ADP + Orthophosphate + Isopentenyl diphosphate + CO2 (R01121, EC 4.1.1.33)
  ATP + Inosine <=> ADP + IMP (R01131, EC 2.7.1.73)
  ATP + dADP <=> ADP + dATP (R01137, EC 2.7.4.6)
  ATP + 2 D-Alanine <=> ADP + Orthophosphate + D-Alanyl-D-alanine (R01150, EC 6.3.2.4)
  ATP + L-Histidine + beta-Alanine <=> ADP + Orthophosphate + Carnosine (R01164, EC 6.3.2.11)
  ATP + Butanoic acid + CoA <=> AMP + Diphosphate + Butanoyl-CoA (R01176, EC 6.2.1.2)
  ATP + N-Acetyl-D-glucosamine <=> ADP + N-Acetyl-D-glucosamine 6-phosphate (R01201, EC 2.7.1.59)
  ATP + Guanosine <=> ADP + GMP (R01228, EC 2.7.1.73)
  ATP + Xanthosine 5'-phosphate + Ammonia <=> AMP + Diphosphate + GMP (R01230, EC 6.3.5.2)
  ATP + Xanthosine 5'-phosphate + L-Glutamine + H2O <=> AMP + Diphosphate + GMP + L-Glutamate (R01231, EC 6.3.5.2)
  ATP + (S)-Malate + CoA <=> ADP + Orthophosphate + L-Malyl-CoA (R01256, EC 6.2.1.9)
  ATP + Hexadecanoic acid + CoA <=> AMP + Palmitoyl-CoA + Diphosphate (R01280, EC 6.2.1.3)
  ATP + 4-Hydroxybenzoate + CoA <=> AMP + Diphosphate + 4-Hydroxybenzoyl-CoA (R01300, EC 6.2.1.27)
  ATP + Citrate + CoA <=> ADP + Orthophosphate + (3S)-Citryl-CoA (R01322, EC 6.2.1.18)
  ATP + D-Mannose <=> ADP + D-Mannose 6-phosphate (R01326, EC 2.7.1.1, 2.7.1.7)
  ATP + Propanoate <=> ADP + Propanoyl phosphate (R01353, EC 2.7.2.1, 2.7.2.15)
  ATP + Propanoate <=> Diphosphate + Propionyladenylate (R01354, EC 6.2.1.1, 6.2.1.17)
  ATP + Acetoacetate + CoA <=> AMP + Diphosphate + Acetoacetyl-CoA (R01357, EC 6.2.1.16)
  ATP + Carbamate <=> ADP + Carbamoyl phosphate (R01395, EC 2.7.2.2, 6.3.5.5)
  ATP + Long-chain fatty acid + Acyl-carrier protein <=> AMP + Diphosphate + Long-chain acyl-[acyl-carrier protein] (R01406, EC 6.2.1.20)
  ATP + Long-chain fatty acid + [Protein]-L-cysteine <=> AMP + Diphosphate + [Protein]-S-(long-chain-acyl)-L-cysteine (R01407, EC 6.2.1.19)
  ATP + Agmatine <=> ADP + Phosphoagmatine (R01417, EC 2.7.3.10)
  ATP + Benzoate + CoA <=> AMP + Diphosphate + Benzoyl-CoA (R01422, EC 6.2.1.25)
  ATP + Cellobiose <=> ADP + 6-Phospho-beta-D-glucosyl-(1,4)-D-glucose (R01441, EC 2.7.1.85)
  ATP + Ethanolamine <=> ADP + Ethanolamine phosphate (R01468, EC 2.7.1.82)
  ATP + D-Glucuronate <=> ADP + D-Glucuronate 1-phosphate (R01476, EC 2.7.1.43)
  Aromatic aldehyde + AMP + Diphosphate + NADP+ <=> Aromatic acid + NADPH + ATP + H+ (R01490, EC 1.2.1.30)
  ATP + Cob(I)alamin <=> Triphosphate + Cobamide coenzyme (R01492, EC 2.5.1.154, 2.5.1.17)
  ATP + N-Acylsphingosine <=> ADP + Ceramide 1-phosphate (R01495, EC 2.7.1.138)
  ATP + 2,3-Dihydroxybenzoate <=> Diphosphate + (2,3-Dihydroxybenzoyl)adenylate (R01504, EC 6.2.1.71)
  ATP + 3-Phospho-D-glycerate <=> ADP + 3-Phospho-D-glyceroyl phosphate (R01512, EC 2.7.2.3)
  ATP + D-Glycerate <=> ADP + 3-Phospho-D-glycerate (R01514, EC 2.7.1.31)
  ATP + D-Ribulose 5-phosphate <=> ADP + D-Ribulose 1,5-bisphosphate (R01523, EC 2.7.1.19)
  ATP + D-Ribulose <=> ADP + D-Ribulose 5-phosphate (R01526, EC 2.7.1.16, 2.7.1.47)
  ATP + 2-Dehydro-3-deoxy-D-gluconate <=> ADP + 2-Dehydro-3-deoxy-6-phospho-D-gluconate (R01541, EC 2.7.1.178, 2.7.1.45)
  ATP + dAMP <=> ADP + dADP (R01547, EC 2.7.4.11, 2.7.4.3)
  ATP + Oxalate + CoA <=> AMP + Diphosphate + Oxalyl-CoA (R01558, EC 6.2.1.8)
  ATP + Thymidine <=> ADP + dTMP (R01567, EC 2.7.1.145, 2.7.1.21)
  ATP + D-Arabinose <=> ADP + D-Arabinose 5-phosphate (R01573, EC 2.7.1.54)
  ATP + L-Glutamate + Methylamine <=> ADP + Orthophosphate + N5-Methyl-L-glutamine (R01585, EC 6.3.4.12)
  ATP + Arachidonate + CoA <=> AMP + Diphosphate + Arachidonyl-CoA (R01598, EC 6.2.1.15)
  ATP + beta-D-Glucose <=> ADP + beta-D-Glucose 6-phosphate (R01600, EC 2.7.1.1, 2.7.1.2)
  ATP + 4-Coumarate + CoA <=> AMP + Diphosphate + p-Coumaroyl-CoA (R01616, EC 6.2.1.12)
  Adenylyl sulfate + ATP <=> Sulfate + P1,P4-Bis(5'-adenosyl)tetraphosphate (R01618, EC 2.7.7.53)
  ATP + D-Xylulose <=> ADP + D-Xylulose 5-phosphate (R01639, EC 2.7.1.17)
  ATP + 10-Formyltetrahydrofolate + L-Glutamate <=> ADP + Orthophosphate + (6R)-10-Formyltetrahydropteroyldiglutamate (R01654, EC 6.3.2.12, 6.3.2.17)
  ATP + dCMP <=> ADP + dCDP (R01665, EC 2.7.4.14, 2.7.4.25)
  ATP + Deoxycytidine <=> ADP + dCMP (R01666, EC 2.7.1.145, 2.7.1.213)
  ATP + Butanoic acid <=> ADP + Butanoylphosphate (R01688, EC 2.7.2.7)
  Nicotinate + Glycine + ATP <=> Nicotinurate + AMP + Diphosphate (R01723)
  Nicotinate D-ribonucleotide + Diphosphate + ADP + Orthophosphate <=> Nicotinate + 5-Phospho-alpha-D-ribose 1-diphosphate + ATP + H2O + H+ (R01724, EC 6.3.4.21)
  ATP + D-Gluconic acid <=> ADP + 6-Phospho-D-gluconate (R01737, EC 2.7.1.12)
  ATP + L-Arabinose <=> ADP + beta-L-Arabinose 1-phosphate (R01754, EC 2.7.1.46)
  ATP + L-Homoserine <=> ADP + O-Phospho-L-homoserine (R01771, EC 2.7.1.39)
  ATP + alpha-D-Glucose <=> ADP + alpha-D-Glucose 6-phosphate (R01786, EC 2.7.1.1, 2.7.1.2)
  ATP + Sedoheptulose 7-phosphate <=> ADP + Sedoheptulose 1,7-bisphosphate (R01843, EC 2.7.1.11)
  ATP + Sedoheptulose <=> ADP + Sedoheptulose 7-phosphate (R01844, EC 2.7.1.14)
  ATP + dGDP <=> ADP + dGTP (R01857, EC 2.7.4.6)
  ATP + Propanoyl-CoA + HCO3- <=> ADP + Orthophosphate + (S)-Methylmalonyl-CoA (R01859, EC 6.4.1.3)
  ATP + Creatine <=> ADP + Phosphocreatine (R01881, EC 2.7.3.2)
  ATP + Kanamycin A <=> ADP + Kanamycin A 3'-phosphate (R01888, EC 2.7.1.95)
  ATP + L-Xylulose <=> ADP + L-Xylulose 5-phosphate (R01901, EC 2.7.1.53)
  ATP + L-Xylulose <=> ADP + L-Xylulose 1-phosphate (R01902, EC 2.7.1.5)
  ATP + Pyridoxine <=> ADP + Pyridoxine phosphate (R01909, EC 2.7.1.35)
  ATP + Glutathione + Spermidine <=> ADP + Orthophosphate + Glutathionylspermidine (R01917, EC 6.3.1.8, 6.3.1.9)
  Sphingosine + ATP <=> Sphingosine 1-phosphate + ADP (R01926, EC 2.7.1.91)
  ATP + Caffeate + CoA <=> AMP + Diphosphate + Caffeoyl-CoA (R01943, EC 6.2.1.12)
  ATP + L-Citrulline + L-Aspartate <=> AMP + Diphosphate + N-(L-Arginino)succinate (R01954, EC 6.3.4.5)
  ATP + D-Glucosamine <=> ADP + D-Glucosamine 6-phosphate (R01961, EC 2.7.1.1, 2.7.1.8)
  ATP + Deoxyguanosine <=> ADP + dGMP (R01967, EC 2.7.1.113, 2.7.1.145)
  ATP + D-Galacturonate <=> ADP + 1-Phospho-alpha-D-galacturonate (R01980, EC 2.7.1.44)
  ATP + L-Histidine + 4-Aminobutanoate <=> ADP + Orthophosphate + Homocarnosine (R01991, EC 6.3.2.11)
  dATP + Thioredoxin disulfide + H2O <=> ATP + Thioredoxin (R02014, EC 1.17.4.2)
  ATP + D-Fructose 1-phosphate <=> ADP + beta-D-Fructose 1,6-bisphosphate (R02071, EC 2.7.1.56)
  ATP + Deoxyadenosine <=> ADP + dAMP (R02089, EC 2.7.1.145, 2.7.1.76)
  ATP + dGMP <=> ADP + dGDP (R02090, EC 2.7.4.12, 2.7.4.8)
  ATP + dTDP <=> ADP + dTTP (R02093, EC 2.7.4.6)
  ATP + dTMP <=> ADP + dTDP (R02094, EC 2.7.4.12, 2.7.4.9)
  ATP + dUMP <=> ADP + dUDP (R02098, EC 2.7.4.4, 2.7.4.9)
  ATP + Deoxyuridine <=> ADP + dUMP (R02099, EC 2.7.1.145, 2.7.1.21)
  ATP + Thiamine <=> ADP + Thiamin monophosphate (R02134, EC 2.7.1.89)
  ATP + Xylitol <=> ADP + Xylitol 5-phosphate (R02136, EC 2.7.1.122)
  ATP + Polyphosphate <=> ADP + Polyphosphate (R02184, EC 2.7.4.1)
  ATP + Ferulate + CoA <=> AMP + Diphosphate + Feruloyl-CoA (R02194, EC 6.2.1.12)
  ATP + Sinapate + CoA <=> AMP + Diphosphate + Sinapoyl-CoA (R02221, EC 6.2.1.12)
  ATP + Streptomycin <=> ADP + Streptomycin 6-phosphate (R02225, EC 2.7.1.72)
  ATP + Streptomycin <=> Diphosphate + 3''-Adenylylstreptomycin (R02226, EC 2.7.7.47)
  ATP + Streptomycin <=> ADP + Streptomycin 3''-phosphate (R02227, EC 2.7.1.87)
  ATP + Dihydropteroate + L-Glutamate <=> ADP + Orthophosphate + Dihydrofolate (R02237, EC 6.3.2.12, 6.3.2.17)
  ATP + Formate + Dihydrofolate <=> ADP + Orthophosphate + 10-Formyldihydrofolate (R02238, EC 6.3.4.17)
  ATP + 1,2-Diacyl-sn-glycerol <=> ADP + Phosphatidate (R02240, EC 2.7.1.107)
  ATP + (R)-Mevalonate <=> ADP + (R)-5-Phosphomevalonate (R02245, EC 2.7.1.36)
  ATP + trans-Cinnamate + CoA <=> AMP + Diphosphate + Cinnamoyl-CoA (R02255, EC 6.2.1.12)
  ATP + Folinic acid + H+ <=> ADP + Orthophosphate + 5,10-Methenyltetrahydrofolate (R02301, EC 6.3.3.2)
  ATP + trans,trans-Farnesyl diphosphate <=> ADP + Farnesyl triphosphate (R02303, EC 2.7.4.18)
  ATP + Nicotinamide-beta-riboside <=> ADP + Nicotinamide D-ribonucleotide (R02324, EC 2.7.1.22)
  ATP + dCDP <=> ADP + dCTP (R02326, EC 2.7.4.6)
  ATP + dUDP <=> ADP + dUTP (R02331, EC 2.7.4.6)
  ATP + Glutarate + CoA <=> ADP + Orthophosphate + Glutaryl-CoA (R02402, EC 6.2.1.6)
  ATP + Itaconate + CoA <=> ADP + Orthophosphate + Itaconyl-CoA (R02404, EC 6.2.1.5)
  ATP + Shikimate <=> ADP + Shikimate 3-phosphate (R02412, EC 2.7.1.71)
  ATP + Erythritol <=> ADP + D-Erythritol 4-phosphate (R02430, EC 2.7.1.27)
  ATP + L-Ribulose <=> ADP + L-Ribulose 5-phosphate (R02439, EC 2.7.1.16)
  Benzoyl-CoA + Reduced ferredoxin + 2 ATP + 2 H2O <=> Cyclohexa-1,5-diene-1-carbonyl-CoA + Oxidized ferredoxin + 2 Orthophosphate + 2 ADP (R02451, EC 1.3.7.8)
  ATP + (R)-Pantoate + beta-Alanine <=> AMP + Diphosphate + Pantothenate (R02473, EC 6.3.2.1)
  ATP + Pyridoxamine <=> ADP + Pyridoxamine phosphate (R02493, EC 2.7.1.35)
  ATP + Phenylacetic acid + CoA <=> AMP + Diphosphate + Phenylacetyl-CoA (R02539, EC 6.2.1.30)
  ATP + Guanidinoacetate <=> ADP + Phosphoguanidinoacetate (R02575, EC 2.7.3.1)
  ATP + Protein tyrosine <=> ADP + Protein tyrosine phosphate (R02584, EC 2.7.10.1, 2.7.10.2)
  ATP + Protein histidine <=> ADP + Protein N(pi)-phospho-L-histidine (R02625, EC 2.7.13.1)
  ATP + Protein histidine <=> ADP + Protein N(tau)-phospho-L-histidine (R02626, EC 2.7.13.2)
  ATP + N-Acetyl-L-glutamate <=> ADP + N-Acetyl-L-glutamate 5-phosphate (R02649, EC 2.7.2.8)
  ATP + N-Acyl-D-mannosamine <=> ADP + N-Acyl-D-mannosamine 6-phosphate (R02650, EC 2.7.1.60)
  ATP + 2-Keto-D-gluconic acid <=> ADP + 6-Phospho-2-dehydro-D-gluconate (R02658, EC 2.7.1.13)
  2-Phospho-D-glycerate + ATP <=> 2,3-Bisphospho-D-glycerate + ADP (R02664, EC 2.7.2.16)
  ATP + 4-Hydroxyphenylacetate + CoA <=> AMP + Diphosphate + 4-Hydroxyphenylacetyl-CoA (R02699, EC 6.2.1.-)
  ATP + N-Acetyl-D-mannosamine <=> ADP + N-Acetyl-D-mannosamine 6-phosphate (R02705, EC 2.7.1.60)
  ATP + 4-Methylene-L-glutamate + Ammonia <=> AMP + Diphosphate + 4-Methylene-L-glutamine (R02711, EC 6.3.1.7)
  ATP + D-Alanine + Poly(ribitol phosphate) <=> AMP + Diphosphate + O-D-Alanyl-poly(ribitol phosphate) (R02718, EC 6.1.1.13)
  ATP + beta-D-Fructose 6-phosphate <=> ADP + beta-D-Fructose 2,6-bisphosphate (R02732, EC 2.7.1.105)
  ATP + gamma-L-Glutamyl-L-cysteine + beta-Alanine <=> ADP + Orthophosphate + gamma-L-Glutamyl-L-cysteinyl-beta-alanine (R02741, EC 6.3.2.23)
  2-Deoxy-D-ribose 5-phosphate + ADP <=> Deoxyribose + ATP (R02750, EC 2.7.1.15, 2.7.1.229)
  ATP + 1-Acylglycerol <=> ADP + 1-Acyl-sn-glycerol 3-phosphate (R02757, EC 2.7.1.94)
  ATP + 2-Acylglycerol <=> ADP + 2-Acyl-sn-glycerol 3-phosphate (R02758, EC 2.7.1.94)
  ATP + UDP-N-acetylmuramoyl-L-alanine + D-Glutamate <=> ADP + Orthophosphate + UDP-N-acetylmuramoyl-L-alanyl-D-glutamate (R02783, EC 6.3.2.9)
  ATP + UDP-N-acetylmuramoyl-L-alanyl-D-glutamate + L-Lysine <=> ADP + Orthophosphate + UDP-N-acetylmuramoyl-L-alanyl-gamma-D-glutamyl-L-lysine (R02786, EC 6.3.2.7)
  ATP + UDP-N-acetylmuramoyl-L-alanyl-D-glutamate + meso-2,6-Diaminoheptanedioate <=> ADP + Orthophosphate + UDP-N-acetylmuramoyl-L-alanyl-gamma-D-glutamyl-meso-2,6-diaminopimelate (R02788, EC 6.3.2.13)
  ATP + Cholic acid + CoA <=> AMP + Diphosphate + Choloyl-CoA (R02794, EC 6.2.1.7)
  ATP + D-Hexose <=> ADP + D-Hexose 6-phosphate (R02848, EC 2.7.1.1)
  ATP + D-Sorbitol <=> ADP + Sorbitol 6-phosphate (R02865, EC 2.7.1.1)
  ATP + Caldesmon <=> ADP + Caldesmon phosphate (R02884, EC 2.7.11.17)
  ATP + Rhodopsin <=> ADP + Phosphorhodopsin (R02903, EC 2.7.11.14)
  ATP + L-Tyrosine + tRNA(Tyr) <=> AMP + Diphosphate + L-Tyrosyl-tRNA(Tyr) (R02918, EC 6.1.1.1)
  ATP + D-Tagatose <=> ADP + D-Tagatose 6-phosphate (R02927, EC 2.7.1.101)
  ATP + L-Glutamate + Ethylamine <=> ADP + Orthophosphate + N5-Ethyl-L-glutamine (R02929, EC 6.3.1.6)
  ATP + Pantetheine <=> ADP + Pantetheine 4'-phosphate (R02971, EC 2.7.1.33, 2.7.1.34)
  ATP + Sphinganine <=> ADP + Sphinganine 1-phosphate (R02976, EC 2.7.1.91)
  ATP + Tropomyosin <=> ADP + O-Phosphotropomyosin (R02980, EC 2.7.11.28)
  ATP + 2-Furoate + CoA <=> AMP + Diphosphate + 2-Furoyl-CoA (R02986, EC 6.2.1.31)
  ATP + Nicotinate D-ribonucleotide <=> Diphosphate + Deamino-NAD+ (R03005, EC 2.7.7.1, 2.7.7.18)
  ATP + L-Rhamnulose <=> ADP + L-Rhamnulose 1-phosphate (R03014, EC 2.7.1.5)
  ATP + Pantothenate <=> ADP + D-4'-Phosphopantothenate (R03018, EC 2.7.1.33)
  ATP + Pantetheine 4'-phosphate <=> Diphosphate + Dephospho-CoA (R03035, EC 2.7.7.3)
  ATP + L-Alanine + tRNA(Ala) <=> AMP + Diphosphate + L-Alanyl-tRNA (R03038, EC 6.1.1.7)
  ATP + Indole-3-acetate + L-Lysine <=> ADP + Orthophosphate + N(6)-[(Indol-3-yl)acetyl]-L-lysine (R03095, EC 6.3.2.20)
  L-2-Aminoadipate + ATP <=> L-2-Aminoadipate adenylate + Diphosphate (R03098, EC 1.2.1.95)
  ATP + Myosin light chain <=> ADP + Myosin light chain phosphate (R03150, EC 2.7.11.18)
  3-Hydroxypropionyl-CoA + Orthophosphate + ADP <=> 3-Hydroxypropanoate + CoA + ATP (R03157, EC 6.2.1.-)
  ATP + L-Fucose <=> ADP + L-Fucose 1-phosphate (R03161, EC 2.7.1.52)
  ATP + 7,8-Diaminononanoate + CO2 <=> ADP + Orthophosphate + Dethiobiotin (R03182, EC 6.3.3.3)
  ATP + N-Methylhydantoin + 2 H2O <=> ADP + Orthophosphate + N-Carbamoylsarcosine (R03187, EC 3.5.2.14)
  ATP + UDP-N-acetylmuramate + L-Alanine <=> ADP + Orthophosphate + UDP-N-acetylmuramoyl-L-alanine (R03193, EC 6.3.2.8)
  ATP + Pimelate + CoA <=> AMP + Diphosphate + Pimeloyl-CoA (R03209, EC 6.2.1.14)
  D-Tagatose 6-phosphate + ATP <=> D-Tagatose 1,6-bisphosphate + ADP (R03236, EC 2.7.1.11, 2.7.1.144)
  ATP + L-Fuculose <=> ADP + L-Fuculose 1-phosphate (R03241, EC 2.7.1.51)
  ATP + (R)-5-Phosphomevalonate <=> ADP + (R)-5-Diphosphomevalonate (R03245, EC 2.7.4.2)
  ATP + Nucleoside 5'-phosphate <=> AMP + 5'-Phosphonucleoside 3'-diphosphate (R03258, EC 2.7.6.4)
  ATP + beta-Adrenergic receptor <=> ADP + Phospho-beta-adrenergic receptor (R03274, EC 2.7.11.15)
  ATP + N(pi)-Methyl-L-histidine + beta-Alanine <=> ADP + Orthophosphate + beta-Alanyl-N(pi)-methyl-L-histidine (R03286, EC 6.3.2.11)
  2,3-Bisphospho-D-glycerate + ATP <=> Cyclic 2,3-bisphospho-D-glycerate + ADP + Orthophosphate (R03298, EC 6.5.1.9)
  ATP + Pseudouridine <=> ADP + Pseudouridine 5'-phosphate (R03315, EC 2.7.1.83)
  Nicotinate D-ribonucleotide + ADP <=> Nicotinate D-ribonucleoside + ATP (R03347, EC 2.7.1.173)
  ATP + 1-Phosphatidyl-D-myo-inositol <=> ADP + 1-Phosphatidyl-1D-myo-inositol 4-phosphate (R03361, EC 2.7.1.67)
  ATP + 1-Phosphatidyl-D-myo-inositol <=> ADP + 1-Phosphatidyl-1D-myo-inositol 3-phosphate (R03362, EC 2.7.1.137, 2.7.1.154)
  Methylmalonate + CoA + ATP <=> (R)-Methylmalonyl-CoA + AMP + Diphosphate (R03383, EC 6.2.1.-)
  ATP + 1-Amino-1-deoxy-scyllo-inositol <=> ADP + 1-Amino-1-deoxy-scyllo-inositol 4-phosphate (R03384, EC 2.7.1.65)
  ATP + 2-Dehydro-3-deoxy-D-galactonate <=> ADP + 2-Dehydro-3-deoxy-6-phospho-D-galactonate (R03387, EC 2.7.1.178, 2.7.1.58)
  ATP + Dihydrostreptomycin 6-phosphate <=> ADP + Dihydrostreptomycin 3'alpha,6-bisphosphate (R03395, EC 2.7.1.88)
  ATP + 1D-myo-Inositol 1,3,4-trisphosphate <=> ADP + 1D-myo-Inositol 1,3,4,5-tetrakisphosphate (R03428, EC 2.7.1.159)
  ATP + 1D-myo-Inositol 1,3,4-trisphosphate <=> ADP + 1D-myo-Inositol 1,3,4,6-tetrakisphosphate (R03429, EC 2.7.1.159)
  ATP + D-myo-Inositol 1,4,5-trisphosphate <=> ADP + 1D-myo-Inositol 1,3,4,5-tetrakisphosphate (R03433, EC 2.7.1.127)
  ATP + [Pyruvate dehydrogenase (acetyl-transferring)] <=> ADP + [Pyruvate dehydrogenase (acetyl-transferring)] phosphate (R03449, EC 2.7.11.2)
  ATP + 1-Phosphatidyl-1D-myo-inositol 4-phosphate <=> ADP + 1-Phosphatidyl-D-myo-inositol 4,5-bisphosphate (R03469, EC 2.7.1.68)
  ATP + 4-Amino-5-hydroxymethyl-2-methylpyrimidine <=> ADP + 4-Amino-2-methyl-5-(phosphooxymethyl)pyrimidine (R03471, EC 2.7.1.49)
  ATP + [L-Glutamate:ammonia ligase (ADP-forming)] <=> Diphosphate + Adenylyl-[L-glutamate:ammonia ligase (ADP-forming)] (R03473, EC 2.7.7.42)
  ATP + 1D-myo-Inositol 1,3,4,6-tetrakisphosphate <=> ADP + 1D-myo-Inositol 1,3,4,5,6-pentakisphosphate (R03478, EC 2.7.1.140)
  ATP + 1D-myo-Inositol 3,4,5,6-tetrakisphosphate <=> ADP + 1D-myo-Inositol 1,3,4,5,6-pentakisphosphate (R03479, EC 2.7.1.134)
  ATP + Geranoyl-CoA + HCO3- <=> ADP + Orthophosphate + 3-(4-Methylpent-3-en-1-yl)pent-2-enedioyl-CoA (R03494, EC 6.4.1.5)
  ATP + 6-(Hydroxymethyl)-7,8-dihydropterin <=> AMP + 6-Hydroxymethyl-7,8-dihydropterin diphosphate (R03503, EC 2.7.6.3)
  ATP + [3-Methyl-2-oxobutanoate dehydrogenase (2-methylpropanoyl-transferring)] <=> ADP + [3-Methyl-2-oxobutanoate dehydrogenase (2-methylpropanoyl-transferring)] phosphate (R03516, EC 2.7.11.4)
  ATP + dIDP <=> ADP + dITP (R03530, EC 2.7.4.6)
  ATP + D-Allose <=> ADP + D-Allose 6-phosphate (R03576, EC 2.7.1.55)
  ATP + Hydrogen selenide + H2O <=> AMP + Selenophosphoric acid + Orthophosphate (R03595, EC 2.7.9.3)
  ATP + Viomycin <=> ADP + O-Phosphoviomycin (R03607, EC 2.7.1.103)
  ATP + Peptide diphthine + Ammonia + H+ <=> AMP + Diphosphate + Peptide diphthamide (R03613, EC 6.3.1.14)
  ATP + Phytanate + CoA <=> AMP + Diphosphate + Phytanoyl-CoA (R03631, EC 6.2.1.24)
  ATP + Protamine <=> ADP + O-Phosphoprotamine (R03632, EC 2.7.11.1)
  ATP + L-Arginine + tRNA(Arg) <=> AMP + Diphosphate + L-Arginyl-tRNA(Arg) (R03646, EC 6.1.1.19)
  ATP + L-Aspartate + tRNA(Asn) <=> AMP + Diphosphate + L-Aspartyl-tRNA(Asn) (R03647, EC 6.1.1.23)
  ATP + L-Asparagine + tRNA(Asn) <=> AMP + Diphosphate + L-Asparaginyl-tRNA(Asn) (R03648, EC 6.1.1.22)
  ATP + L-Cysteine + tRNA(Cys) <=> AMP + Diphosphate + L-Cysteinyl-tRNA(Cys) (R03650, EC 6.1.1.16)
  ATP + L-Glutamate + tRNA(Gln) <=> AMP + Diphosphate + L-Glutamyl-tRNA(Gln) (R03651, EC 6.1.1.24)
  ATP + L-Glutamine + tRNA(Gln) <=> AMP + Diphosphate + Glutaminyl-tRNA (R03652, EC 6.1.1.18)
  ATP + Glycine + tRNA(Gly) <=> AMP + Diphosphate + Glycyl-tRNA(Gly) (R03654, EC 6.1.1.14)
  ATP + L-Histidine + tRNA(His) <=> AMP + Diphosphate + L-Histidyl-tRNA(His) (R03655, EC 6.1.1.21)
  ATP + L-Isoleucine + tRNA(Ile) <=> AMP + Diphosphate + L-Isoleucyl-tRNA(Ile) (R03656, EC 6.1.1.5)
  ATP + L-Leucine + tRNA(Leu) <=> AMP + Diphosphate + L-Leucyl-tRNA (R03657, EC 6.1.1.4)
  ATP + L-Lysine + tRNA(Lys) <=> AMP + Diphosphate + L-Lysyl-tRNA (R03658, EC 6.1.1.6)
  ATP + L-Methionine + tRNA(Met) <=> AMP + Diphosphate + L-Methionyl-tRNA (R03659, EC 6.1.1.10)
  ATP + L-Phenylalanine + tRNA(Phe) <=> AMP + Diphosphate + L-Phenylalanyl-tRNA(Phe) (R03660, EC 6.1.1.20)
  ATP + L-Proline + tRNA(Pro) <=> AMP + Diphosphate + L-Prolyl-tRNA(Pro) (R03661, EC 6.1.1.15)
  ATP + L-Serine + tRNA(Ser) <=> AMP + Diphosphate + L-Seryl-tRNA(Ser) (R03662, EC 6.1.1.11)
  ATP + L-Threonine + tRNA(Thr) <=> AMP + Diphosphate + L-Threonyl-tRNA(Thr) (R03663, EC 6.1.1.3)
  ATP + L-Tryptophan + tRNA(Trp) <=> AMP + Diphosphate + L-Tryptophanyl-tRNA(Trp) (R03664, EC 6.1.1.2)
  ATP + L-Valine + tRNA(Val) <=> AMP + Diphosphate + L-Valyl-tRNA(Val) (R03665, EC 6.1.1.9)
  ATP + D-Lombricine <=> ADP + N-Phospho-D-lombricine (R03691, EC 2.7.3.5)
  ATP + tau-Protein <=> ADP + O-Phospho-tau-protein (R03744, EC 2.7.11.26)
  ATP + Acylglycerol <=> ADP + Acyl-sn-glycerol 3-phosphate (R03754, EC 2.7.1.94)
  ATP + D-Hamamelose <=> ADP + D-Hamamelose 2(1)-phosphate (R03766, EC 2.7.1.102)
  ATP + Hygromycin B <=> ADP + 7''-O-Phosphohygromycin (R03770, EC 2.7.1.119)
  ATP + Oleandomycin <=> ADP + Oleandomycin 2'-O-phosphate (R03780, EC 2.7.1.136)
  ATP + Taurocyamine <=> ADP + N-Phosphotaurocyamine (R03785, EC 2.7.3.4)
  ATP + Sedoheptulose <=> ADP + Sedoheptulose 1-phosphate (R03819, EC 2.7.1.3)
  ATP + Glutathionylspermidine + Glutathione <=> ADP + Orthophosphate + Trypanothione (R03822, EC 6.3.1.9)
  ATP + 5'-Dephospho-DNA <=> ADP + 5'-Phospho-DNA (R03840, EC 2.7.1.78)
  ATP + Ubiquitin + Protein lysine <=> AMP + Diphosphate + Protein N-ubiquityllysine (R03876)
